# ZNF136
Organism: Homo sapiens
Identifier: P52737
Protein name: Zinc finger protein 136

Regulation collected from pathway and interaction resources:
1. Binding partners, no direction known: MDFI [HPRD, HuRI, IntAct, SPIKE; PMID 16189514, 19060904, 21516116, 25416956, 32296183, 16713569]; MTUS2 [HuRI, IntAct; PMID 21516116, 25416956, 31515488, 32296183]

Intercellular roles and location: intracellular